teusink2 (SBML model, repository ICB-DCM/solverstudy)


Species
- ATP: initial 4; KEGG C00002; CHEBI:15422
- fructose 1,6-bisphosphate: symbol Fru16P2; initial 1; CHEBI:16905; KEGG C00354
- glucose: symbol Glc; initial 10; fixed; CHEBI:17925; KEGG C00293
- hexose monophosphate: symbol HMP; initial 0.1; CHEBI:16084; CHEBI:17665

Reactions
1. hexokinase: ATP + glucose <=> hexose monophosphate
   rate = Glc * VHK * ATP / (KATP * KGlc * (1 + ATP / KATP) * (1 + Glc / KGlc + wildtype * HMP^2 / KiTre6P))
   Reactome REACT_1318, InterPro IPR001312
2. phosphofructokinase: ATP + hexose monophosphate <=> fructose 1,6-bisphosphate
   rate = gR * VPFK * ATP * HMP * (1 + ATP / KRATP + HMP / KRHMP + gR * ATP * HMP / (KRATP * KRHMP)) / (KRATP * KRHMP * ((1 + ATP / KRATP + HMP / KRHMP + gR * ATP * HMP / (KRATP * KRHMP))^2 + L0 * (1 + ci * ATP / KiATP)^2 * (1 + c2 * ATP / KRATP + c1 * HMP / KRHMP + c1 * c2 * gT * ATP * HMP / (KRATP * KRHMP))^2 / (1 + ATP / KiATP)^2))
   Reactome REACT_1840, InterPro IPR022953
3. lower: fructose 1,6-bisphosphate <=> 4 ATP
   rate = Vlower * (5 - ATP) * Fru16P2 / (KADP * KFru16P2 * (1 + (5 - ATP) / KADP) * (1 + Fru16P2 / KFru16P2))
   EC 5.3.1.1, EC 2.7.1.40, EC 2.7.2.3, EC 4.2.1.11, EC 4.1.2.13, EC 5.4.2.1, EC 1.2.1.12
4. ATPase: ATP => (nothing)
   rate = VATPase * ATP / (KATP3 + ATP)
   GO:0016887, InterPro IPR020958

Parameters
EXTERNAL = 0; KADP = 0.1; KATP = 0.15; KATP3 = 3; KFru16P2 = 1; KGlc = 1; KRATP = 0.06; KRHMP = 1; KiATP = 10; KiTre6P = 4.422; L0 = 1000; VATPase = 68
VHK = 68; VPFK = 30; Vlower = 20; c1 = 0.0005; c2 = 1; ci = 10; gR = 10; gT = 1; wildtype = 1